Reaction: S-adenosyl-L-homocysteine (MNXM1102167) + H(+) (MNXM1) + 18S-rRNA-N1-methylpseudouridine-1191 (MNXM741768) = S-adenosyl-L-methionine (MNXM1363767) + an 18S rRNA pseudouridine1191 (MNXM97901)
Mass and charge balanced.
Compounds:
- S-adenosyl-L-homocysteine (MNXM1102167; chebi:57856), C14H20N6O5S, charge 0, SMILES NC1=NC=NC2=C1N=CN2[C@@H]1O[C@H](CSCC[C@H]([NH3+])C(=O)[O-])[C@@H](O)[C@H]1O
- H(+) (MNXM1; mnx:PROTON), H, charge 1, SMILES [H+]
- 18S-rRNA-N1-methylpseudouridine-1191 (MNXM741768; seedM:cpd21842), C10H12N2O12P2*2, charge -2, SMILES [*]OP(=O)([O-])OC[C@H]1O[C@@H](C2=CN(C)C(=O)NC2=O)[C@H](O)[C@@H]1OP(=O)([O-])O[*]
- S-adenosyl-L-methionine (MNXM1363767; chebi:59789), C15H23N6O5S, charge 1, SMILES C[S+](CC[C@H]([NH3+])C(=O)[O-])C[C@H]1O[C@@H](N2C=NC3=C2N=CN=C3N)[C@H](O)[C@@H]1O
- an 18S rRNA pseudouridine1191 (MNXM97901; metacycM:18S-rRNA-pseudouridine-1191), C9H10N2O12P2*2, charge -2, SMILES [*]OP(=O)([O-])OC[C@H]1O[C@@H](C2=CNC(=O)NC2=O)[C@H](O)[C@@H]1OP(=O)([O-])O[*]

The same reaction in each source database:
- ModelSEED: S-Adenosyl-L-methionine + 18S-rRNA-pseudouridine-1191 = S-Adenosyl-homocysteine + H+ + 18S-rRNA-N1-methylpseudouridine-1191

Names: 18S rRNA (pseudouridine1191-N1)-methyltransferase; RXN-13327.c; rRNA small subunit pseudouridine methyltransferase Nep1
EC numbers: 2.1.1.-; 2.1.1.260 (rRNA small subunit pseudouridine methyltransferase Nep1)
Source identifiers: ModelSEED rxn23586
MetaNetX MNXR176667
